Organism: Homo sapiens
Source: CellChatDB v2

Ligand -> receptor pairs (+ joins subunits):
NCAM1 -> FGFR1 (cell-cell contact; PMID 12791257)
NCAM1 -> NCAM1 (cell-cell contact; KEGG: hsa04514)
NCAM1 -> NCAM2 (cell-cell contact; KEGG: hsa04514)
NCAM1 -> L1CAM (cell-cell contact; KEGG: hsa04514)
NCAM2 -> L1CAM (cell-cell contact; KEGG: hsa04514)

Ligand-side genes: NCAM1 (Neural cell adhesion molecule 1); NCAM2 (Neural cell adhesion molecule 2)
Receptor genes: FGFR1 (Fibroblast growth factor receptor 1); L1CAM (Neural cell adhesion molecule L1); NCAM1 (Neural cell adhesion molecule 1); NCAM2 (Neural cell adhesion molecule 2)

Signalling family: NCAM signalling